Reaction: Phosphatidylglycerol ditetradec-7-enoyl + H2O = 2-Acyl-sn-glycero-3-phosphoglycerol tetradec-7-enoyl + tetradecenoic acid
Not balanced or not checked.
Compounds:
- Phosphatidylglycerol ditetradec-7-enoyl (MNXM145918; seedM:cpd15537)
- H2O (WATER; mnx:WATER), H2O, charge 0, SMILES [H]O[H]
- 2-Acyl-sn-glycero-3-phosphoglycerol tetradec-7-enoyl (MNXM146502; seedM:cpd15345)
- tetradecenoic acid (MNXM83847; chebi:36004), CHO2*, charge 0, SMILES [*]C(=O)O

The same reaction in each source database:
- ModelSEED: H2O + Phosphatidylglycerol ditetradec-7-enoyl = H+ + tetradecenoate + 2-Acyl-sn-glycero-3-phosphoglycerol tetradec-7-enoyl

Names: Phospholipase A1 (phosphatidylglycerol, n-C14:1) (periplasm); PLIPA1G141pp; Phospholipase A1 (phosphatidylglycerol, n-C14:1); phospholipase A1
EC numbers: 3.1.1.32 (phospholipase A1)
Source identifiers: ModelSEED rxn09139
MetaNetX MNXR135955
